Organism: Mus musculus

Ligands in cell-cell communication lists:
1. Gly (made or released through Shmt1+Shmt2+Slc32a1): listed by NeuronChatDB; Neurotransmitter
2. Glycine: listed by MEBOCOST; metabolite transporter

Receptor: Slc6a5
Protein name: Sodium- and chloride-dependent glycine transporter 2